Organism: Yersinia pestis bv. Antiqua (strain Nepal516)

Sub-pathway: succinate from succinyl-CoA (ligase route)
Step 1 of 1: Succinate--CoA ligase [ADP-forming] subunit beta, gene sucC (YPN_2883), UniProt Q1CFM0, EC 6.2.1.5
  succinyl-CoA + ADP + phosphate => succinate + ATP + CoA [RHEA:17661]
  succinyl-CoA + GDP + phosphate => GTP + succinate + CoA [RHEA:22120]
  Cofactors: Mg(2+)
  Evidence for the pathway: by sequence model

Pathway: tricarboxylic acid cycle (carbohydrate metabolism) in Yersinia pestis bv. Antiqua (strain Nepal516).
